Organism: Bacillales
Source: RegPrecise 3
Regulator type: Transcription factor
Regulation mode: repressor
Genomes: Bacillus subtilis subsp. subtilis str. 168 (2 genes); Geobacillus kaustophilus HTA426 (13 genes); Bacillus halodurans C-125 (6 genes); Bacillus licheniformis DSM 13 (1 genes); Paenibacillus sp. JDR-2 (7 genes)
Most common sites: GTTAAGCGCTTAAC, AGAAAGCGCTTGCG, AGAAAACGCTTTCT, ATAAAGCGCTTTCG, GGAAAGCGCTTGCT, AGAAAGCGCTTCCC

Regulated gene orthologs, most conserved first:
- iolX (Scyllo-inositol 2-dehydrogenase like (EC 1.1.1.-)): 3 of 5 genomes (BSU10850, GK1897, BLi01181)
- yrbE (Predicted inositol derivative dehydrogenase): 3 of 5 genomes (BSU27770, BH2221, Pjdr2_1952)
- BH3901 (Inositol transport system sugar-binding protein): 2 of 5 genomes (GK1896, BH3901)
- iolD (3D-(3,5/4)-trihydroxycyclohexane-1,2-dione hydrolase): 2 of 5 genomes (GK1891, Pjdr2_1948)
- iolE (Inosose dehydratase (EC 4.2.1.44)): 2 of 5 genomes (GK1890, Pjdr2_1949)
- iolB (5-deoxy-glucuronate isomerase (EC 5.3.1.-)): 2 of 5 genomes (GK1889, Pjdr2_1953)
- iolC (5-keto-2-deoxygluconokinase (EC 2.7.1.92)): 2 of 5 genomes (GK1888, Pjdr2_1950)
- iolA (Methylmalonate-semialdehyde dehydrogenase (EC 1.2.1.27)): 2 of 5 genomes (GK1887, Pjdr2_1951)
- iolR1 (Transcriptional regulator of inositol utilization, LacI family): 2 of 5 genomes (BH2219, Pjdr2_1954)
- iolI (Inosose isomerase (EC 5.3.99.-)): 1 of 5 genomes (GK1892)
- iolJ (5-keto-2-deoxy-D-gluconate-6 phosphate aldolase (EC 4.1.2.29)): 1 of 5 genomes (GK1886)
- BH3900 (Methyl-accepting chemotaxis protein): 1 of 5 genomes (BH3900)
- BH2222 (Na+:myo-inositol cotransporter): 1 of 5 genomes (BH2222)
- BH2220 (Predicted inositol derivative dehydrogenase): 1 of 5 genomes (BH2220)

Regulog: IolR1 - Bacillales
Biological process: Inositol utilization
Regulator family: LacI
